A KEGG ortholog group

Functional classification:
* KEGG Orthology (KO) > Brite Hierarchies > Protein families: metabolism > Peptidases and inhibitors
* KEGG Orthology (KO) > Brite Hierarchies > Viral protein families > Viral proteins
* Enzymes > 3. Hydrolases > 3.4  Acting on peptide bonds (peptidases) > 3.4.21  Serine endopeptidases > 3.4.21.97  assemblin
* Peptidases and inhibitors > Serine peptidases > Family S21: assemblin family
* Viral proteins > dsDNA viruses > Epstein-Barr virus (Human herpesvirus 4)

The ortholog described above: Lymphocryptovirus capsid scaffolding protein
KEGG ortholog K26507
Symbol: BVRF2
EC: 3.4.21.97

References:
* Henson BW et al. Self-assembly of Epstein-Barr virus capsids. J Virol 83:3877-90 (2009) doi:10.1128/JVI.01733-08
